Organism: Mus musculus

Ligands in cell-cell communication lists:
- Allopregnanolone: listed by MEBOCOST; metabolite receptor
- GABA (made or released through Gad1+Gad2+Slc32a1): listed by NeuronChatDB; Neurotransmitter
- Nptn (Neuroplastin): listed by NicheNet v1; predicted
- Tetrahydrodeoxycorticosterone: listed by MEBOCOST; metabolite receptor
- Zinc: listed by MEBOCOST; metabolite receptor
- gamma-Aminobutyric acid: listed by MEBOCOST; metabolite receptor; PMID 33594062

Receptor: Gabra4
Protein name: Gamma-aminobutyric acid receptor subunit alpha-4